# ETS1 (ETS proto-oncogene 1, transcription factor) (part 3 of 3)

Organism: Homo sapiens
Source: HTRIdb
Content: experimentally verified transcription factor binding to human genes, grouped by technique and paper

Chromatin Immunoprecipitation coupled with deep sequencing, PMID 20019798, continued:
CAPG, CYP26A1, SKIC8, BAK1, RPL7A, ROPN1B, CUTA, MRPL48, ARHGEF9, RASD2, CCNQP1, THOC3, GCCD3, JMJD8, ZNF213, LTO1, CAAP1, BRWD1, SUN5, GJA3, HS2ST1, CRYZL1, ATXN7, COX7C, CFAP20DC,
HES5, FBXO33, CBR3, TSGA10, ARSG, WWC1, SOX1, ZKSCAN4, TERF1, SNRPA, PPP1R11, ORAI3, SLC25A39, ISCA2, PTPN1, HLA-E, USP31, WDR1, GAS6, ZNHIT6, TNFRSF10C, MIS12, RHEBL1, COQ7, TGFA,
ARL1, MAP9, NR4A2, CTF1, GTF3C3, ZNF264, TNFAIP8, CLSPN, VDAC2, LINC01550, DCP2, SCAND1, BIN1, FLYWCH1, LRRC2, MX2, PMM2, ADAM22, EDN2, TMEM71, PEX12, PES1, RPS6KC1, PHRF1, PSMA6,
PSMB9, HMGN1, SPPL2A, CHCHD3, CLK3, ACAP1, KDM7A-DT, C11orf52, RNF169, RNF168, HDDC3, TRDMT1, PPP1R12B, H2AC8, EIF2S3, ZNF766, SOCS1, CCDC12, STX6, ANKRD52, NF2, MAP3K11, GNPDA1, GSK3B, DENND1A,
NSMCE3, ZBTB22, ARHGEF6, OR4D2, RSPH1, DNAJA2, FXYD5, LRRC1, CARS1, HS3ST1, NAAA, ZAP70, SLC2A8, CCNY, MTCL2, CAPZB, H2AX, TXNRD2, UBE2Z, HIPK1, NEURL2, INTS13, BCAT1, H4C12, DHX34,
BUB3, DHX36, C14orf180, FAM217B, WDR31, MBD3, GCFC2, TMOD2, EXOSC1, NLE1, ENDOV, AK2, PRKACG, BID, SCARNA17, PREB, ADGRG6, EOMES, PPP1R3B, SF3B2, FKBP8, HAUS6, KCNAB2, TAFA2, ENPP7,
TRIAP1, CORO7, PEDS1-UBE2V1, ARPC1B, TOMM34, CLGN, MYCBP2, NKIRAS1, ZNF449, THAP9, CPNE1, CFAP418, LSM14B, MAN2A1, PIK3CB, RRS1, RORC, TRAPPC8, KRABD5, GOLGA6L5P, NINJ1, PI4KA, SH2D3C, GPATCH3, POMC,
CIAPIN1, RBM42, CAPN13, PI16, EIF3A, CDC14A, XPO6, STRADA, SPC24, ACSS1, UBE2D1, CDK11A, RAD54B, ATP6V0E1, TPP1, SAMD4B, GLB1L3, C2orf68, TMEM177, WRAP53, CIAO3, PTPRE, TACC3, TMEM67, PHLDB3,
PAPSS1, FAF1, DPY19L4, RFX3, ATP11B, POMGNT2, SLC4A3, NUMA1, TMEM245, CDC42EP3, RPS6, LAPTM4A, SRSF4, TMEM131, PTGES, SYT13, SEPHS2, HK1, PEX11B, IFT38, HTR5A, HEMK2, CH25H, LTAP1, ZNF266,
PTS, ARHGAP33, UTRN, AHCYL2, SQLE, CTDSP2, ODF1, MOG, CDC6, KDM6B, TTBK1, STARD3NL, ERO1A, TCEA3, COG2, PPP1R14B, NVL, SMARCD2, ZBTB25, PCNX2, ATP6V1G1, PTBP2, TRMT10C, HOXD4, CCDC77,
HFM1, MYBL2, ZNF280C, SNORA66, HIF1A, CR2, COXFA4, VPS41, ATP5PD, POLR3GL, RELL1, CENPI, APOH, RTF1, STRN, FOXN3, KLHL42, SMC3, B4GALT7, RAB2A, ADRB1, THTPA, TMEM59, PROSER3, ALS2CL,
FFAR2, POLG2, FHIP1B, ZNF763, HELZ, TUBGCP3, IGLL1, CXCR3, CLIP4, IGBP1, MRPL20-AS1, FRYL, RARG, COPS3, RGMA, COL1A1, FAM133B, EXT2, PTPRCAP, 100124542, SMARCE1, SHISAL2A, CHCHD1, ITPKB, RNASEK,
GIMAP6, ZNF585B, BRI3BP, PLK4, UBL5, DDOST, PAX6, ZNF707, CDC26, ZC3H4, PLAUR, ADAMTSL5, DNAJC13, BOD1L1, NDUFA10, NUDT9, YY1AP1, ETFBKMT, ARRDC1-AS1, USP6NL, KCNH2, OR10P1, ZNF22, PHF2, PPM1L,
TMEM184B, LMBRD1, GIT2, NUP210, MAP3K8, PDE8A, RNF157, ASAP1-IT1, H3C8, PARP10, ATP6AP2, CLECL1, PAPOLA, YIPF4, E2F6, PROX1, USP19, OAZ1, ATP10D, FOXD1, PRSS54, MIS18A, EPPK1, SELENON, DBNDD2,
SAMD8, CFAP263, PRKCH, TIMM22, ECHS1, MRPL12, ZBP1, PRPF19, INTS12, TSR1, HACD3, MAST3, MSL2, SENP5, USP35, PGPEP1, DNAJB4, ZNF335, ATP5MG, PCBP2, SVIP, CD79A, USP11, TSC22D2, ZNF343,
PGAP3, CGGBP1, CCDC32, SLA2, PTGES3, NOP14-AS1, C10orf88, SLC7A6, GGNBP2, TBC1D31, TEX44, MYO7A, RPL13P5, PRPF38B, TMEM121, IMMP2L, ZC3H10, ULBP2, UQCRB, MRGBP, RAB5IF, PITPNA, FBXO5, SDCCAG8, GFOD1,
EHBP1, NMRK1, DMAP1, FBXO48, KICS2, NTAN1, ZNF43, HS3ST3B1, RWDD3, RAB5B, PRKACA, TBC1D10A, CPOX, SND1, ZNF207, VPS54, GDF11, CEP350, NAGK, TBPL1, CD68, RUNX2, VWA8, SNAR-D, C14orf119,
RAD51, CYB561D1, LSG1, UBE2K, GIGYF2, MTA1, HERPUD2, ITGA5, HNRNPUL1, TICRR, TARBP1, AIMP1, STRN3, ELOA, DUS2, MACF1, LOC100130987, DIAPH1, ORMDL3, TRIM4, DDX23, LDLR, RFX5, TICAM1, PINX1,
TEX264, ZCCHC7, UNC5A, HIKESHI, FBXL19-AS1, GTPBP3, MBNL1, SNX11, IFNGR2, CDK19, CD6, LRRC28, GABRR3, ADAP1, TACC1, DAP, DHX33, NOSIP, ARL6IP6, TRMO, NUDT4B, DALRD3, CDC5L, FBXW8, ADA,
APBB1IP, PJA2, ELL3, EML2, ITK, SH3RF3, PRKCQ, CASP3, SMIM14, UBA2, NDUFAB1, RBM15, HSH2D, LEFTY1, LINC02913, RIC1, HORMAD2, DBT, TRIM28, ALG14, CLK1, NXF1, SARDH, ORAI2, CTDSPL2,
FBXO38, UBE2G2, MARF1, THSD1P1, GRIN2D, EBPL, AUP1, RNF19B, USP47, GDF10, DCAF1, PCNP, ACTL9, RPIA, MRPS35, SYNDIG1, H1-4, PITPNM3, PROK2, EEFSEC, RBCK1, HSD17B14, PYGB, WIPI2, DDHD2,
MRPL16, TXLNB, UGDH, MRPL52, ARMH3, MDN1, IPO5, ZER1, RAB37, ADD2, SRSF2, CYP46A1, COG6, TSPAN5, TMEM115, DDB1, SLC71A3P, ABHD13, ADRM1, LGMN, SLC50A1, ETV6, SBNO1, TMEM134, CCAR2,
RPS6KA2, ZNF195, ZNF775, JOSD1, PDS5A, TRAPPC6A, ZDHHC15, SYCE2, C7orf33, SCAND2P, CDIP1, EIF5B, RAB3GAP1, PSMD3, REX1BD, GATB, CBX7, ZNF263, KLHL27, TBCE, NFASC, TRIT1, CLHC1, SLC25A24, LATS2,
ZC3H7A, COA6, CRYGS, UFM1, TGIF1, H3C1, POLE2, SMIM7, DAZAP2, NCAPG2, FASTK, UBXN10, TOMM22, ERI3, ADAR, CELF1, TLR4, PDK2, LUC7L2, RNF38, ORC2, PRRC1, CCDC13, GPN1, NELFB,
ASB8, ATP6V1E2, SNORD12, MCPH1, NCOA5, EXTL3, GFPT2, OTUB1, ZNF554, LETM1, RNF144A, RAPGEF6, B4GALNT3, TRIM24, ARF5, DOHH, RAB18, H6PD, GLIS2, PLGRKT, ZNF670, LINC02910, COPE, AGPAT1, WASL,
MADD, TRA2A, NOB1, CDKN2D, SRD5A3, WASHC4, COL20A1, DNAJA3, AQP2, PHPT1, SLC20A1, LYST, OSBPL2, TCP11L2, BPTF, PMS2, AFG3L2, FCGR3A, CNDP2, DUS1L, TTLL4, TMEM87A, CCDC47, NKRF, TRAF5,
KXD1, PSMB8, RALGAPA2, CYP8B1, CERS5, RNF24, TMEM129, XKR6, FAH, ATAD2B, DHX40, ZC3HC1, CCDC185, SLCO2B1, CELF5, TRIP11, 100113390, ESAM, NR2C1, AURKC, ATG4D, HIC1, CBLB, SAYSD1, RFFL,
SMPD3, ACP7, ZNF571, MYO1F, ZNF548, CORO1C, PLCL1, YPEL5, TSPAN15, E2F1, DYM, ADCK1, CSTF1, SIDT1, RBM6, SLC12A8, LRP2, DNAJC25, PLAC8, MRS2, TCEAL4, TAF6L, PATL1, STK38L, RABL2A,
HENMT1, GPX2, PDCD2L, IL27RA, CCDC120, CHD6, SPACA6, ABCA7, FYN, IQCC, EIF2B4, LARP7, ABCB8, IL2RA, PTPDC1, MAF1, CNOT3, JMJD4, MTOR, RBM43, ARHGAP17, PKHD1, TEX2, DHX35, PWWP2A,
ATE1, MPV17, BLTP1, HOXC6, TIMM50, SLC25A32, POMP, DGKE, SLC35B1, ARPIN, SOCS6, AKT2, CLPX, ZFP69B, CNBP, BRMS1L, NDUFA12, ELAVL1, MRPL15, MRTFB, PRDX3, ZBTB26, KATNIP, HSPA5, PPP1R2,
SPRED2, BICD2, MTMR1, LMAN2L, CTH, PIK3C2B, NGDN, TOMM6, MYO1G, TRMT10B, CMYA5, SGCB, DYNLT2B, FBXO31, MLLT3, NOP56, NOC2L, KNOP1, ZNF607, RRP12, DGUOK, SMAP1, DNAL4, MAGOHB, RPLP1,
DNPEP, GNB5, KIF24, XCL2, SKP2, XAB2, ZNF268, SIPA1L3, B4GALT1, NAP1L1, PRR14, RASGRF2, APOO, LSM4, NT5DC1, BMP1, STK38, CIAO1, NTSR1, TIMMDC1, HRAS, MYORG, ZNRF2, ABCC1, UTP6,
MTF2, ACTR3B, ALMS1, MUC17, STAT2, FADD, MAP4K2, MYO18B, CTR9, LY6E, PRKACB, CDC50B, MMP15, LRRC37A, STX5, EMILIN2, FCSK, GHDC, DHPS, RPL21, MTG1, CCNG2, FBXL4, WDR37, ISG20,
ZSWIM6, MRGPRD, MBD6, MAML2, DYRK2, SNAPC2, HIP1, PRC1, UTP23, HDHD5, CYB5B, TMEM167B, JAML, FUT8, BRDT, COA7, TPPP, IPO4, RPE, PBXIP1, NUDT18, MEF2A, ELP3, KAT2B, MAF,
ATP2A2, G3BP2, UROS, PQBP1, MTM1, SEPTIN8, APOA1, S100Z, SFXN3, EMG1, RSL24D1, GSTA4, PIH1D1, NTHL1, HBP1, C8orf33, BRWD3, PAK2, RAMP1, PIF1, TM9SF1, ADPRM, SERINC5, MFSD1, TAPBPL,
CNOT6, ZNF14, CPSF1, PIK3R5, ZBTB24, DOC2A, RWDD2A, PFDN1, RIOK2, TRIP4, KATNAL1, KDM4C, C1QTNF7, IER3IP1, YDJC, NFU1, METTL15, CEP164, UCP3, POU5F1B, RASSF2, VPS4B, TRIM55, LIAT1, MALAT1,
EPS8L3, MRPL36, IVNS1ABP, SLC60A2, UVRAG, PURB, CPSF7, FAM53B, AP4E1, UBE2I, RGR, INPP5F, HNRNPL, VWA5A, RMDN3, NUCB1, NINJ2, MFSD11, PROSER2, TMEM116, NUP88, PHKB, 55389, ATP2B2, PEX10,
CCNQ, IRF4, PLXNA4, REEP3, NUTF2, LCORL, ASF1B, ZNF669, AQP7, SMARCA2, TMEM231, SART1, PRDX1, MKRN2, RNF227, EPS15L1, MTFR2, RNF26, BAP1, FAM167B, GZF1, SNW1, LAMTOR2, XRN2, RHOQ,
SPIDR, ZFP91, PLCXD2, TATDN3, PGRMC2, FDX2, LTV1, ZNF37A, ESPNL, RBM7, CHIC2, THOC1, SKIDA1, PDE6D, TAGAP, SAMHD1, CTNNBL1, ZNF808, SYMPK, TSLIG3A, BTBD9, PSMC6, BMP4, TXNDC9, CEP126,
MED8, FERMT2, PREP, EIF2AK4, RNF213, H2AC15, VPS26C, BET1L, LPAL2, NEU1, UBE2V1, TMEM132C, GXYLT1, ATP6V1G3, SLFN5, SPDL1, ZBTB34, BBS12, SLC2A4RG, COQ5, RBMX, RPL34, KBTBD8, MRPL1, NEK10,
FBN3, QPRT, EEF1A1, TTC3, H3C12, TESMIN, SUPV3L1, SRP72, GBA2, MOCS2, NAPB, PIGL, TOMM40, MRPL10, ELF4, ERP44, RHPN1, SIAH3, IFT46, HDGF, STXBP4, KAT6A, CCDC91, IRS1, RAI14,
HCLS1, POLE3, PDE7A, P2RX5, ATXN7L3, MSX2, ANKRD39, TFG, ZNF79, RASGEF1B, TIAM2, KCNQ2, RPL36, TMEM229B, PEX5, ARHGEF3, IL10, NRG2, YEATS2, CHAC2, ZMAT5, NUBPL, CCDC117, ACBD3, GGH,
TTC16, SLC12A7, HNRNPH1, KBTBD11, PTGDR, IRF2BP1, QRSL1, B9D1, VDAC1, MTIF2, RMP24, CEP44, DTNA, SNX16, RNF181, ZNF140, SLC66A1, VPS33A, IFT52, UBLCP1, PANX1, ARHGAP31, TMEM63A, PROCA1, ADCK5,
BRCA2, ULBP3, CFL1, STYXL1, RBM33, ENPP4, MLH1, PSIP1, PI4K2B, TRIB3, PCNT, SNX3, MUC5B, CISD3, CHRAC1, AKAP6, ADAM17, GBE1, NFYC-AS1, NXT1, LCK, TRANK1, SLC25A29, UIMC1, MEF2D,
FAM178B, SEZ6, RRM2B, PHYHIP, ARHGEF39, CTIF, SERBP1, TENT5C, MPND, SMG1, APC, SYPL1, ZNF76, MEIG1, FIGNL1, GLOD5, BARD1, YPEL2, 29053, ARHGAP35, ENTREP1, GSDMC, ITGAV, MDGA1, FOXO3B,
STOML2, C19orf12, P2RX1, TP53I13, HIRA, ARHGEF2, CFAP36, SLC45A4, KIF27, H3C2, GATAD1, PROX2, GNL3, SS18L2, SCGB3A1, KIF20B, ZBTB1, LCT, FAXDC2, VIM, GCAT, PSMC2, TIMM10, NXT2, ARL8A,
JMJD1C, SLC35A5, CDCA5, PNRC2, SURF4, PIGZ, MAP2K6, SHISA2, ACER2, H3C7, TMEM163, PARS2, CTBS, XIRP2, NAPSA, EXOSC2, SLC26A2, NCSTN, FAM117A, RPL26L1, TFDP1, RBPJL, CCDC28A, FRA10AC1, CDH24,
PDXDC1, RPL22L1, STBD1, EEF1AKMT1, TACR2, CHMP6, TSPYL4, RNF4, SNHG11, ZNF26, AKR1A1, MAPK14, VPS35L, MPC1, ZNF678, YTHDC1, RSPH3, GOLGA3, F11R, FOXB1, DGLUCY, PMPCB, EIF3L, ATP8B3, RPH3AL,
EVPL, EFNA4, LPIN2, PRMT3, PPA2, XRCC4, PFDN4, KPNA6, PSMD14, MRPL33, AGAP11, PRKAG1, TMEM135, SIGLEC8, ANKRD55, OTULIN, MRPS21, CSDE1, H2BC26, ACTR8, PNLDC1, RNF2, H2AC21, ERGIC3, HPX,
LRRC58, ELOVL4, C10orf71, INTS10, LRFN3, AAAS, NFIB, PRRC2B, EIF2B5, PI4KB, PDLIM1, MINDY3, SNX31, POMT1, RAC2, ASCC3, SHE, RBFOX2, PLEKHG5, TAMALIN, RPA1, SH3GL1, GCC1, ZFP82, ZMYND8,
RRN3, MGMT, CCDC88A, FTO, REPS1, SAMD11, ZC3H13, MARK2, IKZF2, VPS8, MAN2A2, INO80B, NUDC, NCOA7, NMD3, CDC20B, CD47, ZFYVE27, CHEK1, JUNB, CAMK2N1, MAN1C1, SLC4A5, ITPRIP, STARD10,
EGR4, TRIB2, RUVBL1, ICE2, MPZL3, MFNG, SNHG12, RPS3A, RREB1, EP400P1, MVK, CCNYL1, HYPK, NAT10, ISOC1, LINC00339, ACY1, DNMT1, GET4, FAM177A1, BUD31, MAK16, ATG4B, BUB1, ECHDC1,
ERRFI1, AGAP3, DEF6, ZNF815P, CXCR6, CNP, CPNE7, DTNBP1, LIMA1, NHERF4, AURKAIP1, SSBP1, WAC, TNNI3K, PTEN, CCDC59, URGCP, TTI2, GGCX, EXOSC7, ERC1, ARLN, TMEM131L, UBE2H, TOX,
GSX1, CDK5RAP2, P4HA2, PARP11, NDUFB10, SH2D4B, B3GNT5, ZNF765, POLRMT, PLCB2, RHOC, AKR1B1, ZNF484, ZNF646, SLC37A3, SLC25A22, B9D2, CENATAC, BNIP3L, KCNN4, DCUN1D4, LINC01278, OSTM1, STK17A, SSTR3,
TLE5, METTL26, GPT2, CRY2, NGLY1, AXIN2, MTHFD1L, NPAS4, AHCY, EMC6, CALU, ANKRD27, MMEL1, BRK1, PARP12, SASH1, ELF1, MCM10, PNN, ARFGAP1, LAPTM5, SLC22A5, PPP1R15B, RALA, PPWD1,
BTLA, IREB2, LARP1, LTBP2, TBC1D22B, DOT1L, HAUS4, ASB1, PDCD7, PPP3CA, PSPC1, PYCR3, BABAM1, EXO1, POU2F2, MTMR12, MACO1, IDS, DLGAP5, SARS2, HMGB2, TOP1, NAXE, C1orf74, CASP7,
BOD1, PER1, GJA10, GAB3, UCHL3, SNAPC4, C9orf78, TUBGCP4, ACOT8, COX4I1, MTMR10, DUSP28, SLC10A7, ETS1, PARPBP, RAI1, PTTG2, GPKOW, POLA1, KIAA1586, HEXIM2, PECAM1, COA1, CIP2A, RMC1,
RS1, MTRF1, MED1, MBD5, TBC1D15, FAM204A, MED11, ROCK2, ZNF784, PTK2, SNHG9, SLC35H1, XKR8, KIF23, POLR2H, GSPT1, PRRT3, TRAPPC2, NKX2-2, CS, BARHL1, FAM234A, IPO8, H2BC12, SIAH1,
AFF4, CENPA, WHAMM, CIZ1, ZNF614, FAM222B, MTERF1, CMTR1, BFAR, WDR77, TGIF2, LARGE1, ANXA1, WDR26, ZBED5, IBTK, BAIAP3, TMEM209, FBXW11, PLEC, TGFB1, SMURF1, ATG7, IKZF5, NR2F2,
CARMIL2, VWF, PCGF6, TNFSF9, WDSUB1, OSGEPL1, TLNRD1, PEX14, WAPL, LHX4, PRELID3B, HAP1, NPY4R, SPAG6, ECHDC3, QSOX1, SIT1, ZNF287, HRH2, DUSP12, SLC2A11, VPS39, KRTCAP2, NRDE2, BTF3,
NOTCH2, AKAP11, CDADC1, SUCO, DERA, GTPBP10, HNRNPC, DNAAF2, SUMO1P1, TTC21B, FAM161A, LINC02145, TIMM9, DPPA4, PNRC1, AEN, MSANTD4, WDR89, NLGN1, ADI1, GPAM, SLC25A53, ARMC2, PFKFB3, CELSR3,
LINC00115, TTC8, DMTF1, CKAP2, RPL36A, ARPC5, TBP, TARP, PREX1, LMO4, FLVCR1, SERPINB9, AK7, IL19, IER5, STOML1, STAT5B, ICA1L, TSC22D1, ORC6, NPAS2, USP22, HAUS5, COL6A1, AMN1,
GALK2, SF3A2, NMNAT1, WDR48, EEA1, GXYLT2, ELOC, COMMD9, NUP54, VAC14, AFF1, NAPRT, ENPP6, TPD52L2, ZKSCAN2, EMSY, RPL24, SPAG9, CHMP1A, NPRL2, BDP1, SYNJ2BP, MBIP, RBM39, NIM1K,
MIDN, SCAMP5, TMCC2, ACSL3, BMAL1, B3GNT2, NHERF1, GCNT4, RC3H1, TJAP1, URM1, KCNA2, NFATC1, CREG2, RPL12, DNASE1, TBC1D4, RALGDS, ZNF524, PKN2, RASA2, ZFYVE1, DHRS12, RPL39L, KRIT1,
WDR76, SBNO2, FBXL3, FANCL, SLC39A11, EIF2B3, C6orf62, RAB11B, POLR2J3, DCTN3, NEURL4, HSD17B8, LRR1, PSMD11, SNAPC5, RETREG1, ZFAND1, USP42, ATL3, GARIN5A, USP3, LINC00235, LIPI, RAB33A, BRPF3,
SNHG3, SLC3A2, GLTPD2, RRP15, INO80D, ZNF83, GRID1, AGK, TMEM25, STAM2, NEMP2, MAVS, TRAPPC10, INPP5K, MLLT11, SHC1, KLHDC4, MED19, MCM2, SH3KBP1, ETV3, WTAP, RC3H2, EGOT, ENC1,
STK11, MALT1, H2BC11, TTC6, RIGI, SUPT7L, CMTM4, MTRFR, WHRN, TMEM52, ARL6, FUS, SEC31B, DYNC1LI2, IFI6, AHSA2P, WIPF1, PLXND1, UBE2W, SEC24D, DRC4, RYBP, EFCAB11, GLMP, SYT7,
EMID1, YJU2B, C1GALT1, DEPDC4, CREBRF, SH3BP2, PIGW, RRAS, SYNJ2, SIRT2, FBXL19, APOL3, TMEM106A, IKBIP, BAZ1A, TAB1, GPSM3, LMO2, KLHL20, FUCA2, GARIN2, MAPRE1, FAM86C1P, GINS3, NCOA1,
MAZ, FAM156B, ADO, CERS6, SLC25A15, CDK7, MPG, ERCC5, SCLT1, FAM120B, SH3BP5L, AAGAB, KIAA0319L, ZBTB16, CASS4, SAR1A, ZNF710, SENP7, ARRB2, ARHGAP15, SLC16A3, CACTIN, TUT7, PSMD6, PXN,
ABHD10, RIMS2, ZBTB17, PRMT2, CMC1, ERCC8, RFTN1, CDK17, RBM14, UBE2G1, AP5M1, R3HDM4, CUL4A, CLBA1, IL12RB1, AHCYL1, TRIM41, TXNL4A, GLI1, GSTA3, MED13L, STK16, SZRD1, CIRSR, MKRN1,
SRP9, MAPK7, RNF7, TRAFD1, CHUK, NOD1, HLA-F, SLC39A13, FAM32A, KCTD15, COX5B, HSP90B1, EHD3, SWAP70, S100A5, PIN4, KMT2E-AS1, CDRT15, NES, PHB1, LINC00598, ZNF780B, CATSPERG, GLS, OBI1,
NCKAP5L, RPL28, LENG1, ZNRD2, TSSK6, VCP, KCNMB1, B4GALT3, ZFHX3, CASP8, DIMT1, RSRC1, PKNOX1, ZNF219, LONRF1, SMU1, SHMT1, AP3M1, GAR1, CLNK, ENTPD4, EPCIP-AS1, CCDC87, TMPO, NDFIP1,
NUP205, TPRKB, MTUS1, TMX4, FSTL1, AK8, AATF, ZNF768, LRP6, DDHD1, TEX29, SDHB, TGDS, SUGT1P1, ARHGAP27, MTX2, ABCC10, DDX52, NDUFA7, MZB1, SIRT4, PRPSAP2, RNF13, PHC2, SLC12A2,
LHFPL7, TRPM2, SLC23A2, MANSC1, GALM, HSPA13, CPT1A, DCHS2, CD2BP2, ICOSLG, MILIP, SELENOI, LY86, MSI2, ZBTB20, ASPG, RNPS1, STK11IP, ZNF517, PHF20L1, PARD3, CDC16, DSTN, SAC3D1, FOXD2,
AMPD2, ARMC8, YIPF3, UBXN6, KANSL2, ZFP90, KCNIP2, SSH1, TMUB1, GPC5, ASH1L, TLE3, PPP2CB, PLXDC1, SLCO1C1, RCOR1, MAML3, RBBP9, ZBTB21, ZBTB40, SEC13, THAP8, MRPL22, PIP4K2C, SNRPD1,
FAM120C, SDK1, ZCWPW1, ZNF555, DLG2, CDK20, SLC2A3, CFAP57, B4GALNT4, DPH5, RGS2, BSDC1, EZR, ROBO3, GNL2, MINK1, TCP10L, FMO4, ZNF277, EXOC7, CPD, UBP1, SLC25A46, NRBF2, GYG1,
NUDT3, FOXC1, TACO1, PPOX, SURF6, USE1, RCN2, SLC9B2, POU2AF1, COX7A2, MRPL51, TNFRSF1B, RRP36, BAZ1B, SNORA31, PPP2R2C, CFAP206, RBM25, LINC01096, TGFBI, SNAI2, SMC4, CD58, STARD4, EFCAB14,
CCDC39, ZNF236, PDPK1, CHMP2A, PUS3, PSMC5, ZNF446, SCARNA2, CIMIP4, CCDC85B, RPL19, BCKDK, CCDC125, ZDHHC5, NUDCD2, FADS1, CRLF3, YTHDF1, TAFA3, HDLBP, PUS1, NUP153, MTRF1L, ZC3H6, CISD1,
SNHG1, METTL2B, TAT, KIFBP, DHX38, MTG2, MYCN, SCAMP2, TREX1, AP3B2, SAR1B, TYMS, STAM, MTHFD2, REXO4, ZNF606, MYO1D, SRCAP, EXOC1, EIF5, MRPS16, SETX, SCARNA13, RUBCN, BPGM,
KCNH8, CEP83, DDR1, BCL9L, DDX27, RGS9, NABP1, ESPL1, GTF2H4, AARS1, VASH1, LGALS3BP, CAMSAP1, EMD, SIPA1, PGBD4, CSRP1, NOP14, ZNF862, FBXO36, ABI3, CEBPG, TBC1D10B, CDC50A, SP110,
ARID5B, MBD4, NRG1, CCDC112, INTS1, STAC2, RTRAF, CORO6, FAM13B, ACOX1, EPB41L5, ATAD1, SCAND3, KLHL11, CCR1, ZSWIM7, TPGS1, CREB3, HNF4A, SF3A1, DYNC2LI1, MYDGF, WDR93, USP14, LRRFIP1,
MED13, DCLRE1C, ARL6IP4, USF3, HDAC7, SNX18, MBNL3, SNRPF, FAM76B, RBPJ, MTHFSD, SUGT1P3, MARK3, PDZK1IP1, CREB3L2, DDX21, SLC1A5, ARPC3, PSMG2, PIGB, ST14, CHST12, NEK2, MUC1, NAF1,
ERCC2, GP9, ZNF511, LPGAT1, FAS, NFKB2, SDF2, POLQ, VIPR1, TDRD7, TMC6, SMAD5, SGPL1, SLC9A9, PTDSS2, CLOCK, BHLHA15, PTGER4, RNASEL, ACTRT2, TMEM109, TARS1, SLC30A6, ACOT7, FAABTP,
HELT, PSTK, CCDC9, RAB5A, TOMM5, PPFIBP2, FLNA, DDX41, ABCB10, SCAI, HMGA1, MAP2K1, MIEF1, GNGT2, BDH2, ACSM4, PIM2, ASXL2, TXNDC15, TUBB, MAP3K10, ATG4A, TENT2, DENND10P1, MRPL2,
EMC10, AAR2, LPCAT3, RNU11, TPM4, CD248, CALCOCO1, DCPH1, HIBCH, PBX1, POLR2J2, ZNF638, NTPCR, GPD1L, UBE2F, GRPEL2, LIN52, DNAJC15, RARA, ABCB7, ZNF224, GFM2, TRIM68, LOC642846, TSNAX,
TCEAL8, ARFRP1, EDEM3, NECAP2, AGA, DCTN6, RPL11, C19orf73, CSGALNACT2, CNN2, BCL2L12, RHOG, ESF1, GART, ZNF461, MORN3, AFG2B, HS1BP3, TMEM41B, MFAP3, ZNF562, ZNF436-AS1, U2SURP, JAGN1, FBXO46,
KCNJ11, THAP11, BPNT1, RECQL, RPL23A, SLC2A1, UTP25, SMIM8, ZNF2, PSMG4, FBXW2, RHBDL2, ZNF558, SULT6B1, TBCCD1, LCMT1, GZMA, FGD2, DYNLT4, TRMT61B, PHLPP1, ZNF25, AGER, MORF4L2, WNT11,
LCMT2, PSME4, SC5D, PLAA, TSG101, LINC00298, UBA6-DT, EIF3M, KDELR2, IP6K2, ZNF20, ARHGAP18, ARPC2, GPI, PTPRC, LCLAT1, BCAS2, VGLL4, SMC1A, THAP12, PSMD4, SNORD56B, RCBTB2, KIAA1328, SIRPB2,
FAM120A, POLE4, CDC73, FLOT2, STAG3L4, BCL7A, HCCS, ALKBH3, UHMK1, PER2, STXBP5, GZMK, DGAT1, TPST1, ZNF10, IDUA, SRM, ZMYM5, DNAJC18, PRPF40B, RPUSD3, HERPUD1, FAAP100, GDF2, LPCAT1,
SH3GL1P3, INSIG1, MTHFD1, CDC37, MBNL2, TREML2, AP1B1, ZNF157, SP1, KYAT3, ERMP1, DNTTIP2, TMEM198, RFC2, DNASE1L3, ACTR10, MRPS18B, CALD1, ANKRD36, EIF4E2, ATG16L1, TSHZ1, NR2F1, AURKB, PTPA,
KDSR, TESK2, ENSA, TMEM256, RTN4RL1, PIP4K2B, UCK2, DPEP2, GAPDH, CTU1, ARHGEF12, NRL, ISG15, FAM151A, BRPF1, CLTB, LYZL2, CCDC191, DHX8, ZNF24, PSMD9, VBP1, NBDY, ZHX2, FEN1,
MYG1, CARHSP1, RAB17, DARS1, DPAGT1, NAPG, UBR1, RRAGB, MCTS1, PIGC, ALDOC, HJURP, TRIM69, SLCO3A1, CCDC40, CACNG6, SLC15A4, ASXL1, DRGX, MICALL1, NCLN, HSPBAP1, IL2RG, RAB33B, SUCLG1,
TNIK, USP45, CEP85, BST1, BTN2A1, RIC8B, CNEP1R1, RBMX2, RPL7, UBE2U, ERBIN, DTX4, RNF187, CYTH4, CAD, YAF2, SLC30A9, DCUN1D1, SENP8, UBXN11, TRNAU1AP, SLBP, NFKB1, ST20, AP2A1,
KCNJ15, PHF1, YIF1A, PPP1R12C, POC1A, ESPNP, GRWD1, IRAK1, USP39, SCAMP3, ST3GAL5, MAGEH1, GPBP1, DQX1, ATRIP, DBF4B, ASTN2, ANKRD42, BMP2K, TRIP12, PPP4R4, PAFAH1B3, ZNF30, IFNAR1, YWHAZ,
ZBTB10, HELB, SMPD1, ZNF397, NAE1, TICAM2, TRMT10A, KANSL3, DHRS7B, MARCKSL1, IRF1, ARID1B, TMEM214, ABTB3, TRIM46, TMEM250, FOXN2, SNORD7, COG7, COL18A1, OPCML, FBXO4, ZKSCAN1, ETFA, ANO1,
MAP1LC3B, YEATS4, RAB30, VEZT, ZDHHC17, CHN1, MRPL3, ADD1, TXNDC17, MSTO1, EEF1B2, LETM2, CREBZF, DEPDC1B, ZNF674, HINT3, HSPA4, RNU12, NOCT, METTL16, HDAC11, KCNH1, ATL2, MYADM, RPUSD2,
DDIT3, ZNF792, GLYR1, FAM53C, MRPL9, LRRC8D, ZNF655, CHERP, KLHL6, PANK2, LIG4, AGAP7P, SP2, SEC11C, SUB1, RBM45, NIT2, MROH7, AFG1L, SAV1, MAP4K1, RDH14, POLR2F, CYB5R5, ATP8B2,
GLG1, SNRPG, CRYAA, E2F2, TLE1, CREBBP, SLC7A5, CLUH, HDHD2, ZNF546, PSMB4, SEC22A, ZCCHC8, FAM110A, TSSC4, RAD50, ERICH6, SECISBP2, DLEU1, RAP1GDS1, ARK2N, LENG8, SPC25, CCSER2, HEBP2,
ZNF133, SDHAP4, TIA1, NEURL1, MRPL21, PCCA, NEU3, RPL39, FIS1, ATP11A, POMK, RASA1, AP3B1, SLC1A4, PRXL2B, POLD3, A1BG-AS1, GEMIN5, RRP8, ZDHHC12, KDM2B, ST6GAL1, SPSB1, MYEOV, MYO18A,
ZNF687, CCDC181, RAD21, ATP6V1H, ZNF567, PTPRA, POLR2J4, DRC10, WWOX, EPB41L4A-AS1, RPS17, MOSPD1, STAT1, SERINC3, ANKRD40, CACHD1, LDHD, RAB40C, EDC3, FANCM, STX16, NAA50, SETD2, PSMA1, RPL37,
ING1, WDR4, TMEM255A, GCDH, TCP10L3, BRMS1, TDP2, RASAL3, SENP3, SLC16A5, SV2B, ACTBL2, SMCHD1, CBX8, SNHG5, FOS, NDRG3, NMI, EIF1AD, SAPCD2, BPHL, BROX, HDAC4, FEM1A, ZBTB39,
TPCN1, CNPY2, PIGO, TMEM87B, UFD1, SLC43A3, RBM18, RILPL2, RHNO1, UBE2C, TBX6, TSEN54, OSBPL8, REL, SLC9A1, SGTA, NUFIP2, CDHR3, SYDE2, ILRUN, RICTOR, INF2, ACTN4, BLK, PPT1,
NAA30, ALG6, PIP4P1, PIP4K2A, KRT1, FBXL12, HPS4, ZFAND4, MYOT, SRGAP3, FXR1, DEXI, USP7, SLC35D4, LLGL1, PSME1, FHIT, RSU1, MOAP1, RUNX3, CCT4, SLC25A16, PGAM5, XYLT1, CDC42EP4,
ATXN2L, SLC25A38, MRPL41, AFF2, ALAS1, SEPTIN1, SMIM19, WDR90, CDRT4, HILPDA, BCL2L1, HPN, RBM48, ZNF485, PATZ1, RFT1, CRY1, CPLANE1, PTPRK, DCAF12, SS18, SEL1L, CRTC2, PIGA, SLX9,
CCNB2, MED27, RBM28, MTA2, TXNDC16, PHF14, PRSS55, F5, DLGAP4, SUMO1, SSBP2, SRRM2, UBE2J2, NELFCD, RIF1, SNUPN, GFI1, LIG1, YPEL1, UPF1, ITPR1, H3C4, DDX31, EXOSC4, XRCC1,
RNF145, BUB1B, CSGALNACT1, PARN, MAN1A1, AIFM2, EIF3K, LAIR1, PRPF31, DHH, URB2, IQGAP1, PACS1, SRP19, UMODL1, LRBA, SNAP23, CCSAP, SYF2, AP1S2, ZNF322, MCL1, INTS6, NAMPT, CAPN10,
PLEKHA4, CABLES1, GPHN, ZBED3, RNF43, LRP12, MMACHC, KLF12, SIGLEC9, NPEPPS, DVL2, ZNF563, ZNF222, GPRC5B, OGFOD1, DEFB132, EEF1D, ABRAXAS2, COPZ1, NFKBIL1, JPT1, RIOK3, ZNF747, COG1, AMZ1,
NAA25, TRIM21, TLE6, TMEM126B, STAG1, GARRE1, UBC, C19orf53, CPLX2, UBE2M, BLMH, KIF3C, AGL, MTMR9, ELMOD2, NR3C1, ULK4, EBF1, DAOA, TMEM18, MZT1, ACO1, IL22RA2, TUBGCP5, TTC27,
NATD1, RXYLT1, ZNF526, TNS1, CLU, ZNF417, TCEA2, SNORD1C, FBXL18, TMEM243, MCMBP, SDHAF4, CPEB3, WDR5, VAV1, CDC25C, SLC2A9, RPL3, CCDC43, METTL3, DGKA, TTYH3, SPTBN1, ALDOA, SVOPL,
N4BP2L1, PCED1A, SLC8A2, FBXL5, PCED1B, CUL1, TMEM169, SNTG2, SPRY1, ING4, SNRNP35, PTDSS1, NIBAN3, FBXO42, GLTP, ARHGAP30, PDE4A, SAAL1, KSR1, PAK4, MTERF4, DMXL2, DLST, MAP3K9, TMEM223,
GGTLC2, CSRNP2, FOXJ3, UGCG, MRPS22, NDUFB2-AS1, DIP2A, VAV3, NF1, BUD23, ACSL5, AP3S2, RAD54L2, ZFAND5, DCK, VCF1, CAMK1, CDK8, LDB1, MGAT5, ANKLE2, ZNF276, TBCD, GSAP, COX17,
MCTS2, CBFB, MND1, WNT7A, ZNF579, HS3ST6, DHFR, PRKN, GTF2B, CFAP61, C12orf56, ANGEL2, UTP18, SMAD7, TMEM101, SYP, TAOK1, PIGM, LZTS2, CLEC11A, SEC24A, ZBTB48, CLCN7, REV3L, SFXN4,
SNORD17, RNU4ATAC, PRAM1, SFT2D2, RCAN1, MELK, ZYX, PSME3, TTPAL, SLC39A4, UBE2T, RPS27A, FXR2, RALGPS1, NGRN, BCL2L14, POC5, SMPD2, GRK7, NMB, RAB8A, CRIM1, NKD1, MXD4, MFHAS1,
TKFC, SPR, BCL7C, FGFR1, RRAGC, ESCO1, MXI1, ZNF644, CMPK1, NPTN, TOP6BL, LAMP2, PPP2R5B, SUSD3, ALG11, NOP2, IGF2BP3, ESD, CRIPT, PA2G4, HMGCS1, SPRYD3, PACC1, ATP1B3, CFAP46,
KLHL7, TNFRSF10B, FMC1, ZNF613, KMT2A, APBB3, CTDSP1, TRAF6, BZW1, DNAJC1, ATP6V1D, GPR55, G3BP1, RPS16, CHAT, NPCA1, FHL1P1, DDX59, MORC3, CPT1C, NRM, ACVR1B, STAT5A, RALBP1, ULBP1,
HSPA8, ARF1, RLIG1, ADORA3, KCNMA1, ASIC3, DCAF7, C12orf43, FSD1, UBE2J1, HCFC1, PRAG1, ATP6V1B1, SPNS1, SSB, ARPC1A, SDHCP5, H2BC5, NME2, ZSCAN5A, EIF3D, NABP2, LRP8, RTN4R, CHST10,
FAM24B, TUFM, FAM111A, RIMOC1, DPM2, PRR14L, FAM110C, MRPL55, TCHP, DPF2, CYSRT1, NELFA, ANKRD28, DRC7, DAB1, DORIP1, UNC79, PPARGC1A, NRTN, GIN1, SPN, SERTAD2, SLC35B4, MKNK1, DUS3L,
RABAC1, ZSCAN25, NDST2, RNPEPL1, NISCH, LARP4B, RBM26, GPSM2, OLA1, ZMYM1, RIT1, IL34, DCT, VAMP3, ARL5A, LYSMD3, TBC1D13, OPTC, KLHL24, MSMO1, RPS24, ZMIZ1, SYT5, BANP, SIRT7,
POU2F1, PNPLA6, LUC7L, PARP16, MISP3, CYBB, SPPL2B, GOLGB1, BCL2L11, CDC37L1, ZBED2, POM121L4P, WASHC2C, PHF19, MRPS9, RTTN, LSM1, MAD2L1BP, FRMPD2, RPP40, TMEM39B, TBL3, PAIP1, NIPBL, CDKN2C,
ZNF318, DIP2C, RBM5, RPL35, PLPBP, GOLGA6B, LAMC1, MAPKBP1, HK2, MMS22L, P2RX7, NCKAP1L, GRIPAP1, ZNF624, IRF2BPL, CDIN1, PIK3AP1, PIGG, ZNF175, KIF3A, CBS, WDR74, CMTR2, HOXA7, H2BC7,
MAPK6, REEP4, RSPH14, TLR9, AFG2A, WDR43, NREP, FDFT1, SEC22B, GLUL, RPS4X, ZNF408, ATG101, ZFYVE16, ALDH16A1, GBA1, TMSB10, DUSP7, BHLHE40, PPP2CA, STXBP2, CRYBG1, NUDT4, PAFAH1B2, RPP38-DT,
ASPRV1, BAIAP2, CENPW, ZNF84, CTNNAL1, C3orf38, TMEM267, M6PR, ZNF772, SAT1, ID1, TOR4A, MRPL4, ABCF1, SACK1H, ZNF839, PADI1, NME9, FBXW4, YTHDF2, CASC3, SEPSECS, RAET1K, TIGD4, DLG1,
OMA1, PSTPIP1, TCOF1, ERCC1, FOXO3, ZNF280D, BCAS3, MSN, SBDSP1, GPR151, CCDC90B, DRC8, LYPLA2, GHITM, ICAM4, AP3M2, CD320, BICRA, PAQR4, UROD, NDE1, CWF19L1, LYAR, FKBP11, KLHL25,
LMX1B, UBE2N, LRRCC1, CGRRF1, NUDT16L1, PRSS16, SLC38A7, POLD1, MFAP3L, LIN7B, ITM2C, TMSB4X, MDP1, JADE2, TNRC6B, HCFC2, TLX2, SRI, SLC27A3, GTF2F1, CD44, ZBTB45, DOCK9, SNX5, MAPKAPK3,
ATP6V0D1, ZNF691, NDUFS7, CLUHP3, EPHA4, CHMP3, PIK3CD, DCTN4, ITGBL1, NRXN2, ZNF791, HPCAL1, CLDND1, DDX17, NBAS, ST3GAL2, YRDC, PSMB2, ABHD17B, DNM1P35, GNPDA2, TRAP1, RNASEH2A, CENPU, CCDC71L,
SULT1A1, DOCK11, NRP2, IFT43, PRPS1, CHAC1, RNF214, CAVIN4, OCIAD1, MMS19, CYSLTR1, ACP1, MRPL14, CEP120, EHD4, DHX9, OSCP1, PDE12, MOB3C, PWWP3A, GTF2E2, NDEL1, CNOT6L, FAM177B, DRAM2,
SAP18, HLCS, MTDH, HIGD2B, CSNK1D, ZNF692, DMAC1, CORO1A

Chromatin Immunoprecipitation, PMID 15003510 (1):
ANGPT2

Chromatin Immunoprecipitation, PMID 17213822 (1):
- BAX (BCL2 associated X, apoptosis regulator)

Chromatin Immunoprecipitation, PMID 18676374 (1):
- MUC5AC (mucin 5AC, oligomeric mucus/gel-forming)

Chromatin Immunoprecipitation, PMID 18698092 (1):
- TBXA2R (thromboxane A2 receptor)

Chromatin Immunoprecipitation, PMID 19205872 (1):
CRYAB

Electrophoretic Mobility Shift Assay, PMID 11970950 (1):
FASLG

Electrophoretic Mobility Shift Assay, PMID 12034715 (1):
- MMP3 (matrix metallopeptidase 3)

Electrophoretic Mobility Shift Assay, PMID 8999884 (1):
MYB
